OptFlux repository model AraGEM: Valine, leucine and isoleucine biosynthesis
Organism: Arabidopsis thaliana
18 reactions and 29 genes.

reaction | equation | compartment | EC | gene rule | PMID
tRNA synthetase class I (I, L, M and V) family protein | ATP_c + L-Leucine + tRNA(Leu)_c => AMP_c + Pyrophosphate_c + L-Leucyl-tRNA(Leu)_c | cytosol | 6.1.1.4 | EMB2369 [AT4G04350] | -
valyl-tRNA synthetase / valine--tRNA ligase (VALRS) | ATP_c + L-Valine + tRNA(Val)_c => AMP_c + Pyrophosphate_c + L-Valyl-tRNA(Val)_c | cytosol | 6.1.1.9 | TWN2 [AT1G14610] or DHAR3 [AT5G16710] | -
3-isopropylmalate dehydrogenase, chloroplast, putative | (2R,3S)-3-Isopropylmalate + NAD+ <=> (2S)-2-Isopropyl-3-oxosuccinate + NADH + H+_c | cytosol | 1.1.1.85 | IMD3 [AT1G31180] or IMD2 [AT1G80560] | -
ketol-acid reductoisomerase | (R)-2,3-Dihydroxy-3-methylpentanoate + NADP+ <=> (R)-3-Hydroxy-3-methyl-2-oxopentanoate + NADPH + H+_c | cytosol | 1.1.1.86 | AT3G58610 | -
3-isopropylmalate dehydrogenase, chloroplast, putative | 2-Oxobutanoate + CO2_c + NADH + H+_c <=> D-erythro-3-Methylmalate + NAD+ | cytosol | 1.1.1.85 | IMD3 [AT1G31180] | -
ketol-acid reductoisomerase | (S)-2-Aceto-2-hydroxybutanoate <=> (R)-3-Hydroxy-3-methyl-2-oxopentanoate | cytosol | 5.4.99.3 | - | -
ketol-acid reductoisomerase | (R)-2,3-Dihydroxy-3-methylbutanoate + NADP+ <=> 3-Hydroxy-3-methyl-2-oxobutanoic acid + NADPH | cytosol | 1.1.1.86 | AT3G58610 | -
ketol-acid reductoisomerase | (S)-2-Acetolactate <=> 3-Hydroxy-3-methyl-2-oxobutanoic acid | cytosol | 5.4.99.3 | - | -
dehydratase family | (R)-2,3-Dihydroxy-3-methylbutanoate => 3-Methyl-2-oxobutanoic acid + H2O_c | cytosol | 4.2.1.9 | AT3G23940 | -
2-isopropylmalate synthase, putative | Acetyl-CoA + 3-Methyl-2-oxobutanoic acid + H2O_c => (2S)-2-Isopropylmalate + CoA_c | cytosol | 2.3.3.13 | MAML-4 [AT1G18500] or IMS1 [AT1G74040] or MAM1 [AT5G23010] or IMS2 [AT5G23020] | -
branched-chain amino acid aminotransferase 1 / branched-chain amino acid transaminase 1 (BCAT1) | L-Valine + 2-Oxoglutarate_c <=> 3-Methyl-2-oxobutanoic acid + L-Glutamate_c | cytosol | 2.6.1.6 | - | -
branched-chain amino acid aminotransferase 1 / branched-chain amino acid transaminase 1 (BCAT1) | L-Leucine + 2-Oxoglutarate_c <=> 4-Methyl-2-oxopentanoate + L-Glutamate_c | cytosol | 2.6.1.6, 2.6.1.67 | - | -
branched-chain amino acid aminotransferase 1 / branched-chain amino acid transaminase 1 (BCAT1) | (S)-3-Methyl-2-oxopentanoic acid + L-Glutamate_c => L-Isoleucine + 2-Oxoglutarate_c | cytosol | 2.6.1.42 | BCAT-2 [AT1G10070] or BCAT7 [AT1G50090] or AT1G50110 or BCAT4 [AT3G19710] or BCAT3 [AT3G49680] or ADCL [AT5G57850] | -
isoleucyl-tRNA synthetase, putative / isoleucine--tRNA ligase, putative | ATP_c + L-Isoleucine + tRNA(Ile)_c => AMP_c + Pyrophosphate_c + L-Isoleucyl-tRNA(Ile)_c | cytosol | 6.1.1.5 | AT4G10320 | -
dehydratase family | (R)-2,3-Dihydroxy-3-methylpentanoate => (S)-3-Methyl-2-oxopentanoic acid + H2O_c | cytosol | 4.2.1.9 | AT3G23940 | -
pyruvate dehydrogenase E1 component alpha subunit, chloroplast | Thiamin diphosphate_c + Pyruvate_c => 2-(alpha-Hydroxyethyl)thiamine diphosphate + CO2_c | cytosol | 1.2.4.1, 2.2.1.6, 4.1.1.1 | PDH-E1 ALPHA [AT1G01090] or IAR4 [AT1G24180] or PDH-E1 BETA [AT1G30120] or E1 ALPHA [AT1G59900] or AT2G34590 or CSR1 [AT3G48560] or AT4G33070 or AT5G01320 or PDC3 [AT5G01330] or MAB1 [AT5G50850] or PDC2 [AT5G54960] | -
acetolactate synthase, chloroplast / acetohydroxy-acid synthase (ALS) | 2-(alpha-Hydroxyethyl)thiamine diphosphate + Pyruvate_c => (S)-2-Acetolactate + Thiamin diphosphate_c | cytosol | 2.2.1.6 | CSR1 [AT3G48560] | -
acetolactate synthase, chloroplast / acetohydroxy-acid synthase (ALS) | 2-Oxobutanoate + 2-(alpha-Hydroxyethyl)thiamine diphosphate => (S)-2-Aceto-2-hydroxybutanoate + Thiamin diphosphate_c | cytosol | 2.2.1.6 | CSR1 [AT3G48560] | -

Genes: PDH-E1 ALPHA, IAR4, PDH-E1 BETA, E1 ALPHA, AT2G34590, CSR1, AT4G33070, AT5G01320, PDC3, MAB1, PDC2, MAML-4, IMS1, MAM1, IMS2, BCAT-2, BCAT7, AT1G50110, BCAT4, BCAT3, ADCL, AT4G10320, EMB2369, TWN2, DHAR3, IMD3, IMD2, AT3G58610, AT3G23940